Ortholog: vascular endothelial zinc finger 1
KEGG ortholog K26610
Symbol: VEZF1

[Diseases]
  Dilated cardiomyopathy (H00294)

[Functional classification]
  KEGG Orthology (KO) > Brite Hierarchies > Protein families: genetic information processing > Transcription factors
  Transcription factors > Eukaryotic type > Zinc finger > Cys2His2 BTB-ZF factors

[Genes in model organisms]
  Homo sapiens (human): VEZF1
  Mus musculus (house mouse): Vezf1
  Rattus norvegicus (rat): Vezf1
  Danio rerio (zebrafish): vezf1b, vezf1a

[References]
  Koyano-Nakagawa N et al. Molecular cloning of a novel human cDNA encoding a zinc finger protein that binds to the interleukin-3 promoter. Mol Cell Biol 14:5099-107 (1994) PMID:8035792
